Caption: Role of capsule in K. pneumoniae virulence. A number of different functions for capsule have been delineated for K. pneumoniae virulence. First, capsule prevents phagocytosis and opsonophagocytosis of the bacteria by immune cells. Second, it hinders the bactericidal action of antimicrobial peptides such as human beta defensins 1 to 3 and lactoferrin by binding these molecules distal from the outer membrane. Third, it blocks complement components, such as C3, from interacting with the membrane, thus preventing complement-mediated lysis and opsonization. Finally, it averts the fulminant activation of the immune response, as measured by decreased reactive oxygen species (ROS), IL-8, IL-6, and TNF-α production, by assisting in the activation of a NOD-dependent pathway and shielding LPS from recognition by immune cell receptors.
Paper: Klebsiella pneumoniae: Going on the Offense with a Strong Defense. Michelle K. Paczosa, et al. Microbiol Mol Biol Rev. 2016 Sep;80(3):629-661. PMC4981674, F2
Pathway figure: Role of capsule in K
